Organism: Homo sapiens
Assembly: Heterodimer

Components:
- PER3 (Period circadian protein homolog 3, UniProt P56645), 1 copy
- CRY2 (Cryptochrome-2, UniProt Q49AN0), 1 copy

Evidence: biological system reconstruction evidence based on homology evidence used in manual assertion (ECO:0005610)
References: PMID 23887727

Complex: Cry2-Per3 complex
Complex Portal accession: CPX-3224

Gradually accumulates in the nucleus to negatively regulate CLOCK-BMAL (CPX-3229, CPX-3230) -dependent transactivation of genes in a delayed negative feedback mechanism which generates circadian rhythms. Phosphorylation of PER3 by CSNK1D/CSNK1E (P48730/P49674) effects stability and nuclear localisation of the complex. Phosphorylation of CRY2 Ser-71 stimulates the direct binding of FBXL3 (Q9UKT7), targeting it for ubiquitin-mediated degradation.

Properties: May bind FAD and zinc (see murine CRY1-PER2 complex, CPX-3209).

Gene Ontology: Cry-Per complex (GO:1990512); circadian regulation of gene expression (GO:0032922); negative regulation of transcription, DNA-templated (GO:0045892); negative regulation of circadian rhythm (GO:0042754)